Type: protein
Organism: Homo sapiens

Curated causal relations that act on it:
1. AURKA (Aurora kinase A) up-regulates the activity of [this protein] by phosphorylation at Ser296 (PVARRHQsLSPNHPP).
  Evidence (PMID 16184168; Homo sapiens, MCF-7 cell): HEF1 interacts with AurA and is required for the activation of AurA kinase. Together, these data suggest a model in which an initial interaction of HEF1 with AurA prior to mitotic entry activates AurA, which then phosphorylates HEF1, promoting dissociation of the two proteins.
2. AXL (Tyrosine-protein kinase receptor UFO) up-regulates the activity of [this protein] by phosphorylation.
  Evidence (PMID 32681075; Homo sapiens): Mechanistically, AXL phosphorylates [this protein], leading to its binding to CRKII which in turn associates with and orchestrates the phosphorylation of the pseudo-kinase PEAK1. These results reveal [this protein] as a specific AXL substrate.We next validated whether AXL promotes canonical [this protein] signaling.
3. PTPN11 (Tyrosine-protein phosphatase non-receptor type 11) down-regulates the activity of [this protein] by dephosphorylation.
  Evidence (PMID 19275884; Homo sapiens): In this study we demonstrated that SHP-2 inhibits tyrosine phosphorylation of Cas-L, and negatively regulates the cell migration induced by Cas-L. These results show that both SH2 domains of SHP-2 are necessary for the interaction with Cas-L. In this study we demonstrated that SHP-2 inhibits tyrosine phosphorylation of Cas-L, and negatively regulates the cell migration induced by Cas-L. Furthermore, our data raise the possibility that Cas-L is a direct substrate for SHP-2, although SHP-2 may inhibit Cas-L phosphorylation indirectly by regulating kinase activity.

Regulated entity: NEDD9
Identifier: Q14511
Protein name: Enhancer of filamentation 1